Relations of Homo sapiens IFT80 in Comparative Toxicogenomics Database, through Pathway Commons
Gene-to-gene relations here were derived automatically, often by joining two papers through a shared chemical. They need not mean that one gene acts on the other.

IFT80 is affected by (-)-epigallocatechin 3-gallate [PMID 22079256]; Aflatoxin B2 alpha [PMID 30157460]; Arsenic [PMID 25304211]; CGP 52608 [PMID 28238834]; N(alpha)-methyl-L-tryptophan [PMID 31054353]; Resveratrol [PMID 23557933]; acrolein [PMID 32699268]; aflatoxin B1 [PMID 27153756, 30157460]; aflatoxin M1 [PMID 30928695]; all-trans-retinoic acid [PMID 33167477]; alpha-pinene [PMID 32699268]; aristolochic acid A [PMID 33212167]; benzo[a]pyrene [PMID 20106945, 21632981, 26238291, 30157460]; butanal [PMID 26079696]; clorgyline [PMID 19691856]; cyclosporin A [PMID 25562108, 27989131]; dicrotophos [PMID 28302478]; doxorubicin [PMID 29803840]; lead(0) [PMID 19921347]; ozone [PMID 32699268]; paracetamol [PMID 21420995]; potassium chromate [PMID 22079256]; quercetin [PMID 21632981]; sunitinib [PMID 31533062]; thimerosal [PMID 27188386].
IFT80 is affected by trichostatin A [PMID 28542535]; valproic acid [PMID 25979313, 29154799]; volatile organic compound [PMID 32699268]; vorinostat [PMID 27188386].
IFT80 is in a complex with RORA.